# GNE
Type: protein
Organism: Homo sapiens
Identifier: Q9Y223
Protein name: Bifunctional UDP-N-acetylglucosamine 2-epimerase/N-acetylmannosamine kinase

Curated causal relations that act on it:
1. PKC (protein family: PRKCG, PRKCB, PRKCA, PRKCH, PRKCI, PRKCE, PRKCQ, PRKCZ, PRKCD) up-regulates the activity of GNE by phosphorylation.
  Evidence (PMID 10745088; Rattus norvegicus, liver): Protein kinase C phosphorylates and regulates UDP-N-acetylglucosamine-2-epimerase/N-acetylmannosamine kinase Furthermore, PKC phosphorylates UDP-GlcNAc 2-epimerase and this phosphorylation results in an upregulation of the UDP-GlcNAc 2-epimerase enzyme activity.